SBML model, repository matthiaskoenig/sbmlutils: kir_sim.ode

XPP model
This model was converted from XPP ode format to SBML using sbmlutils-0.1.5a6.
% Spike adaptation by erg-like K+ current. If girbar is altered (0.5->0), % spike discharge will be changed. % Written by Dr. Sheng-Nan Wu, Dept Physiol, Natl Cheng Kung U Med Coll. % Ref: Chiesa et al., J Physiol 1997;501:313-318
% Initial values of the variables init v=-72.0, nK=0.288, hK=0.367, mNa=0.041, hNa=0.844, nIR=0.003, rIR=0.282
% Values of the model parameters params iapp=1.2, cm=1, gnabar=15, gkbar=2.5, girbar=0.5, gl=0.05, vna=50, vk=-80, vir=-80, vl=-80
% Gating functions alphaNam(v) = 0.1*(v+40)/( 1 - exp(-0.09*(v+40))) betaNam(v) = 4*exp(-0.055*(v+70)) mNainf(v) = 1/(1+betaNam(v)/alphaNam(v)) tauNam(v) = 1/(alphaNam(v) + betaNam(v))
alphaNah(v) = 0.07*exp(-0.05*(v+70)) betaNah(v) = 1/( 1 + exp(-0.09*(v+25)) ) hNainf(v) = 1/(1+betaNah(v)/alphaNah(v)) tauNah(v) = 1/(alphaNah(v) + betaNah(v))
alphaKn(v) = 0.01*(v + 60)/(1 - exp(-0.1*(V + 60))) betaKn(v) = 0.125*exp(-0.0125*(V + 70)) nKinf(v) = 1/(1+betaKn(v)/alphaKn(v)) tauKn(v) = 1/(alphaKn(v) + betaKn(v))
alphaKh(v) = 0.001*exp(-0.04*(v+70)) betaKh(v) = 0.001*exp(-0.0195*(v+40)) hKinf(v) = 1/(1+betaKh(v)/alphaKh(v)) tauKh(v) = 1/(alphaKh(v) + betaKh(v))
alphaIRn(v) = 0.09/(1+exp(0.11*(v+100))) betaIRn(v) = 0.00035*exp(0.07*(v+25)) nIRinf(v) = 1/(1+betaIRn(v)/alphaIRn(v)) tauIRn(v) = 1/(alphaIRn(v) + betaIRn(v))
alphaIRr(v) = 30/(1+exp(0.04*(v+230))) betaIRr(v) = 0.15/(1+exp(-0.05*(v+120))) rIRinf(v) = 1/(1+betaIRr(v)/alphaIRr(v)) tauIRr(v) = 1/(alphaIRr(v) + betaIRr(v))
% Apply current injection par tpulse=610 par tfirst=10 istim = iapp*(heav(t-tfirst)-heav(t-tpulse))
% The differential equations v' = -(gnabar*mNa^3*hNa*(v-vna) + gkbar*nK^4*hK*(v-vk) + girbar*nIR*rIR*(v-vir) + gl*(v-vl) - istim)/cm mNa' = (mNainf(v) - mNa)/tauNam(v) hNa' = (hNainf(v) - hNa)/tauNah(v) nK' = (nKinf(v) - nK)/tauKn(v) hK' = (hKinf(v) - hK)/tauKh(v) nIR' = (nIRinf(v) - nIR)/tauIRn(v) rIR' = (rIRinf(v) - rIR)/tauIRr(v)
% Numerical and plotting parameters for xpp @xlo=0, xhi=700, ylo=-90, yhi=+60, total=700, dt=0.05, method=Euler, LT=1 d
This file has been produced by sbmlutils.
Copyright © 2017 Matthias Koenig
Redistribution and use of any part of this model, with or without modification, are permitted provided that the following conditions are met:
Redistributions of this SBML file must retain the above copyright notice, this list of conditions and the following disclaimer.
Redistributions in a different form must reproduce the above copyright notice, this list of conditions and the following disclaimer in the documentation and/or other materials provided with the distribution.


Rules and equations
- d(v)/dt = (-(gnabar * mNa^3 * hNa * (v - vna) + gkbar * nK^4 * hK * (v - vk) + girbar * nIR * rIR * (v - vir) + gl * (v - vl) - istim)) / cm
- d(mNa)/dt = (mNainf(v) - mNa) / tauNam(v)
- d(hNa)/dt = (hNainf(v) - hNa) / tauNah(v)
- d(nK)/dt = (nKinf(v) - nK) / tauKn(v)
- d(hK)/dt = (hKinf(v) - hK) / tauKh(v)
- d(nIR)/dt = (nIRinf(v) - nIR) / tauIRn(v)
- d(rIR)/dt = (rIRinf(v) - rIR) / tauIRr(v)
- (variable not named in the file) = 0.1 * (v + 40) / (1 - exp((-0.09) * (v + 40)))
- (variable not named in the file) = 4 * exp((-0.055) * (v + 70))
- (variable not named in the file) = 1 / (1 + betaNam(v) / alphaNam(v))
- (variable not named in the file) = 1 / (alphaNam(v) + betaNam(v))
- (variable not named in the file) = 0.07 * exp((-0.05) * (v + 70))
- (variable not named in the file) = 1 / (1 + exp((-0.09) * (v + 25)))
- (variable not named in the file) = 1 / (1 + betaNah(v) / alphaNah(v))
- (variable not named in the file) = 1 / (alphaNah(v) + betaNah(v))
- (variable not named in the file) = 0.01 * (v + 60) / (1 - exp((-0.1) * (V + 60)))
- (variable not named in the file) = 0.125 * exp((-0.0125) * (V + 70))
- (variable not named in the file) = 1 / (1 + betaKn(v) / alphaKn(v))
- (variable not named in the file) = 1 / (alphaKn(v) + betaKn(v))
- (variable not named in the file) = 0.001 * exp((-0.04) * (v + 70))
- (variable not named in the file) = 0.001 * exp((-0.0195) * (v + 40))
- (variable not named in the file) = 1 / (1 + betaKh(v) / alphaKh(v))
- (variable not named in the file) = 1 / (alphaKh(v) + betaKh(v))
- (variable not named in the file) = 0.09 / (1 + exp(0.11 * (v + 100)))
- (variable not named in the file) = 0.00035 * exp(0.07 * (v + 25))
- (variable not named in the file) = 1 / (1 + betaIRn(v) / alphaIRn(v))
- (variable not named in the file) = 1 / (alphaIRn(v) + betaIRn(v))
- (variable not named in the file) = 30 / (1 + exp(0.04 * (v + 230)))
- (variable not named in the file) = 0.15 / (1 + exp((-0.05) * (v + 120)))
- (variable not named in the file) = 1 / (1 + betaIRr(v) / alphaIRr(v))
- (variable not named in the file) = 1 / (alphaIRr(v) + betaIRr(v))
- istim = iapp * (heav(t - tfirst) - heav(t - tpulse))

Functions
- max(x, y) = {x if x > y; otherwise y}
- min(x, y) = {x if x < y; otherwise y}
- heav(x) = {0 if x < 0; 0.5 if x = 0; 1 if x > 0}

Parameters
v = -72; nK = 0.288; hK = 0.367; mNa = 0.041; hNa = 0.844; nIR = 0.003; rIR = 0.282; iapp = 1.2; cm = 1; gnabar = 15; gkbar = 2.5; girbar = 0.5
gl = 0.05; vna = 50; vk = -80; vir = -80; vl = -80; tpulse = 610; tfirst = 10